Organism: Arabidopsis thaliana
Source: PlantGSEA

Genes (7):
GA20OX1, GA20OX2, GA20OX3, GA20OX4, GA3OX1, GA3OX2, GA3OX4

Gene list: GIBBERELLIN_BIOSYNTHESIS_III_
gibberellin biosynthesis III (early C-13 hydroxylation)
Collection: other
